Potassium Dichromate (part 2 of 3)
Rattus norvegicus, Comparative Toxicogenomics Database, MeSH D011192

- S-allylcysteine inhibits the reaction [[Potassium Dichromate results in increased abundance of chromium hexavalent ion] which results in increased expression of RELA protein] (PMID 28988497)
- [Potassium Dichromate results in increased abundance of chromium hexavalent ion] inhibits the reaction [TP53 protein modified form binds to SIRT1 protein] (PMID 35307491)
- [Potassium Dichromate results in increased abundance of chromium hexavalent ion] which results in decreased expression of SIRT1 mRNA (PMID 36849043)
- [Potassium Dichromate results in increased abundance of chromium hexavalent ion] which results in decreased expression of SIRT1 protein (PMID 30974164, 35307491, 36849043)
- Ascorbic Acid inhibits the reaction [Potassium Dichromate results in decreased activity of SOD1 protein] (PMID 17822687)
- Ascorbic Acid inhibits the reaction [Potassium Dichromate results in decreased expression of SOD1 mRNA] (PMID 23470461)
- Ascorbic Acid inhibits the reaction [Potassium Dichromate results in decreased expression of SOD2 mRNA] (PMID 23470461)
- [Potassium Dichromate results in increased abundance of chromium hexavalent ion] which affects the expression of SRD5A1 protein (PMID 38532648)
- [Potassium Dichromate results in increased abundance of chromium hexavalent ion] which results in decreased expression of SRD5A1 protein (PMID 33675932)
- [Potassium Dichromate results in increased abundance of chromium hexavalent ion] which results in decreased expression of STAR protein (PMID 33675932)
- [Curcumin co-treated with Potassium Dichromate] results in increased expression of TFAM protein (PMID 32980475)
- Carvedilol inhibits the reaction [Potassium Dichromate results in increased expression of TNF protein] (PMID 25245570)
- [Potassium Dichromate results in increased abundance of chromium hexavalent ion] which results in increased expression of TNF protein (PMID 28988497)
- S-allylcysteine inhibits the reaction [[Potassium Dichromate results in increased abundance of chromium hexavalent ion] which results in increased expression of TNF protein] (PMID 28988497)
- [6-chloro-2,3,4,9-tetrahydro-1H-carbazole-1-carboxamide co-treated with [Potassium Dichromate results in increased abundance of chromium hexavalent ion]] results in increased acetylation of TP53 protein (PMID 35307491)
- Acetylcysteine inhibits the reaction [Potassium Dichromate results in increased expression of TP53 protein] (PMID 18563748)
- Ascorbic Acid inhibits the reaction [Potassium Dichromate results in increased expression of and results in increased phosphorylation of TP53 protein] (PMID 21262251)
- Ascorbic Acid inhibits the reaction [Potassium Dichromate results in increased expression of TP53 mRNA] (PMID 21262251)
- Ascorbic Acid inhibits the reaction [Potassium Dichromate results in increased localization of TP53 protein modified form] (PMID 21262251)
- Carvedilol inhibits the reaction [Potassium Dichromate results in increased expression of TP53 protein] (PMID 25245570)
- [Potassium Dichromate results in increased abundance of chromium hexavalent ion] which results in increased acetylation of TP53 protein (PMID 35307491)
- Potassium Dichromate results in increased expression of and results in increased phosphorylation of TP53 protein (PMID 21262251)
- Ascorbic Acid inhibits the reaction [Potassium Dichromate results in decreased expression of TXN1 mRNA] (PMID 23470461)
- Ascorbic Acid inhibits the reaction [Potassium Dichromate results in decreased expression of TXN2 mRNA] (PMID 23470461)
- Ascorbic Acid inhibits the reaction [Potassium Dichromate results in decreased expression of TXNRD2 mRNA] (PMID 23470461)

Effects on cell and tissue processes:
- [Potassium Dichromate results in increased abundance of chromium hexavalent ion] which results in decreased 17-beta-hydroxysteroid dehydrogenase (NADP+) activity (PMID 33675932)
- [Potassium Dichromate results in increased abundance of chromium hexavalent ion] which results in decreased 3beta-hydroxysteroid dehydrogenase activity (PMID 33675932)
- [Potassium Dichromate results in increased abundance of chromium hexavalent ion] which results in increased acid phosphatase activity, in Serum (PMID 28988497)
- S-allylcysteine inhibits the reaction [[Potassium Dichromate results in increased abundance of chromium hexavalent ion] which results in increased acid phosphatase activity], in Serum (PMID 28988497)
- Potassium Dichromate results in decreased activation of protein kinase B activity, in Ovary (PMID 26348139)
- Potassium Dichromate results in decreased activation of protein kinase B activity, in Testis (PMID 36416502)
- [Potassium Dichromate results in increased abundance of chromium hexavalent ion] which results in increased alkaline phosphatase activity, in Serum (PMID 28988497)
- S-allylcysteine inhibits the reaction [[Potassium Dichromate results in increased abundance of chromium hexavalent ion] which results in increased alkaline phosphatase activity], in Serum (PMID 28988497)
- [Potassium Dichromate results in increased abundance of chromium hexavalent ion] which affects androgen metabolic process, in Serum (PMID 33675932)
- [[Potassium Dichromate results in increased abundance of chromium hexavalent ion] which affects androgen metabolic process] which results in decreased abundance of Testosterone, in Serum (PMID 33675932)
- [6-chloro-2,3,4,9-tetrahydro-1H-carbazole-1-carboxamide co-treated with [Potassium Dichromate results in increased abundance of chromium hexavalent ion]] results in increased apoptotic process, in Ovary, Germ Cells (PMID 35307491)
- Ascorbic Acid inhibits the reaction [Potassium Dichromate results in increased apoptotic process], in Granulosa Cells (PMID 23470461)
- [Potassium Dichromate results in increased abundance of chromium hexavalent ion] which results in increased apoptotic process, in Liver (PMID 30974164)
- [Potassium Dichromate results in increased abundance of chromium hexavalent ion] which results in increased apoptotic process, in Ovary, Germ Cells (PMID 35307491)
- [Potassium Dichromate results in increased abundance of chromium hexavalent ion] which results in increased apoptotic process, in Testis (PMID 36849043)
- Potassium Dichromate results in increased apoptotic process, in Kidney (PMID 25245570)
- Potassium Dichromate results in increased apoptotic process, in Granulosa Cells (PMID 23470461)
- [Potassium Dichromate results in increased abundance of chromium hexavalent ion] which affects ATP metabolic process, in Testis (PMID 36849043)
- [[Potassium Dichromate results in increased abundance of chromium hexavalent ion] which affects ATP metabolic process] which results in decreased abundance of Adenosine Triphosphate, in Testis (PMID 36849043)
- [Zinc co-treated with Copper co-treated with Manganese co-treated with Potassium Dichromate co-treated with Nickel co-treated with Cadmium co-treated with Lead co-treated with Mercury] affects bile acid metabolic process, in Liver (PMID 30090589)
- [[Zinc co-treated with Copper co-treated with Manganese co-treated with Potassium Dichromate co-treated with Nickel co-treated with Cadmium co-treated with Lead co-treated with Mercury] affects bile acid metabolic process] which results in increased abundance of Bile Acids and Salts, in Liver (PMID 30090589)
- Carvedilol inhibits the reaction [Potassium Dichromate results in increased cellular response to DNA damage stimulus], in Kidney (PMID 25245570)
- Potassium Dichromate results in increased cellular response to DNA damage stimulus, in Kidney (PMID 25245570)
- Curcumin inhibits the reaction [[Potassium Dichromate affects creatinine metabolic process] which results in increased abundance of Creatinine], in Serum (PMID 32980475)
- N-(oxo-5,6-dihydrophenanthridin-2-yl)-N,N-dimethylacetamide hydrochloride inhibits the reaction [Potassium Dichromate results in decreased creatinine metabolic process], in Serum (PMID 18331393)
- N-(oxo-5,6-dihydrophenanthridin-2-yl)-N,N-dimethylacetamide hydrochloride inhibits the reaction [[Potassium Dichromate results in decreased creatinine metabolic process] which results in increased abundance of Creatinine], in Serum (PMID 18331393)
- Potassium Dichromate affects creatinine metabolic process, in Serum (PMID 32980475)
- [Potassium Dichromate affects creatinine metabolic process] which results in increased abundance of Creatinine, in Serum (PMID 32980475)
- Potassium Dichromate results in decreased creatinine metabolic process, in Serum (PMID 18331393)
- [Potassium Dichromate results in decreased creatinine metabolic process] which results in increased abundance of Creatinine, in Serum (PMID 18331393)
- Carvedilol inhibits the reaction [Potassium Dichromate results in decreased cytochrome-c oxidase activity], in Kidney (PMID 25245570)
- Potassium Dichromate results in decreased cytochrome-c oxidase activity, in Kidney (PMID 25245570)
- [Potassium Dichromate results in increased abundance of chromium hexavalent ion] which results in increased detection of oxidative stress, in Testis (PMID 36849043)
- [[Potassium Dichromate results in increased abundance of chromium hexavalent ion] which results in increased detection of oxidative stress] which results in decreased abundance of Glutathione, in Testis (PMID 36849043)
- [[Potassium Dichromate results in increased abundance of chromium hexavalent ion] which results in increased detection of oxidative stress] which results in increased abundance of Malondialdehyde, in Testis (PMID 36849043)
- [Potassium Dichromate results in increased abundance of chromium hexavalent ion] which results in increased DNA catabolic process, endonucleolytic, in Testis (PMID 36849043)
- [Potassium Dichromate results in increased abundance of chromium hexavalent ion] which affects estrogen metabolic process, in Serum (PMID 33675932)
- [[Potassium Dichromate results in increased abundance of chromium hexavalent ion] which affects estrogen metabolic process] which results in increased abundance of Estradiol, in Serum (PMID 33675932)
- Ascorbic Acid inhibits the reaction [Potassium Dichromate results in decreased estrogen secretion], in Plasma (PMID 23470461)
- Potassium Dichromate results in decreased estrogen secretion, in Plasma (PMID 23470461)
- N-(oxo-5,6-dihydrophenanthridin-2-yl)-N,N-dimethylacetamide hydrochloride inhibits the reaction [Potassium Dichromate affects excretion], in Urine (PMID 18331393)
- N-(oxo-5,6-dihydrophenanthridin-2-yl)-N,N-dimethylacetamide hydrochloride inhibits the reaction [[Potassium Dichromate affects excretion] which results in increased abundance of OGA protein], in Urine (PMID 18331393)
- Potassium Dichromate affects excretion, in Urine (PMID 18331393)
- [Potassium Dichromate affects excretion] which results in increased abundance of OGA protein, in Urine (PMID 18331393)
- Carvedilol inhibits the reaction [Potassium Dichromate results in decreased glutathione biosynthetic process], in Kidney (PMID 25245570)
- Potassium Dichromate results in decreased glutathione biosynthetic process, in Kidney (PMID 25245570)
- [Fenitrothion co-treated with Potassium Dichromate] results in increased glutathione metabolic process, in Testis (PMID 30578656)
- [[Fenitrothion co-treated with Potassium Dichromate] results in increased glutathione metabolic process] which results in decreased abundance of Glutathione, in Testis (PMID 30578656)
- Plant Extracts inhibits the reaction [[Fenitrothion co-treated with Potassium Dichromate] results in increased glutathione metabolic process], in Testis (PMID 30578656)
- Plant Extracts inhibits the reaction [[[Fenitrothion co-treated with Potassium Dichromate] results in increased glutathione metabolic process] which results in decreased abundance of Glutathione], in Testis (PMID 30578656)
- Plant Extracts inhibits the reaction [Potassium Dichromate results in increased glutathione metabolic process], in Testis (PMID 30578656)
- Plant Extracts inhibits the reaction [[Potassium Dichromate results in increased glutathione metabolic process] which results in decreased abundance of Glutathione], in Testis (PMID 30578656)
- [Potassium Dichromate results in increased abundance of chromium hexavalent ion] which affects glutathione metabolic process (PMID 28988497)
- [[Potassium Dichromate results in increased abundance of chromium hexavalent ion] which affects glutathione metabolic process] which results in decreased abundance of Glutathione (PMID 28988497)
- Potassium Dichromate results in increased glutathione metabolic process, in Testis (PMID 30578656)
- [Potassium Dichromate results in increased glutathione metabolic process] which results in decreased abundance of Glutathione, in Testis (PMID 30578656)
- S-allylcysteine inhibits the reaction [[[Potassium Dichromate results in increased abundance of chromium hexavalent ion] which affects glutathione metabolic process] which results in decreased abundance of Glutathione] (PMID 28988497)
- Ascorbic Acid inhibits the reaction [Potassium Dichromate affects glutathione peroxidase activity], in Plasma (PMID 23470461)
- Ascorbic Acid inhibits the reaction [Potassium Dichromate affects glutathione peroxidase activity], in Ovary (PMID 23470461)
- Ascorbic Acid inhibits the reaction [Potassium Dichromate results in decreased glutathione peroxidase activity], in Granulosa Cells, Cells, Cultured (PMID 23470461)
- Ascorbic Acid inhibits the reaction [Potassium Dichromate results in decreased glutathione peroxidase activity], in Theca Cells, Cells, Cultured (PMID 23470461)
- Ascorbic Acid inhibits the reaction [Potassium Dichromate results in decreased glutathione peroxidase activity], in Granulosa Cells, Cell Line, Transformed (PMID 23470461)
- Potassium Dichromate affects glutathione peroxidase activity, in Plasma (PMID 23470461)
- Potassium Dichromate affects glutathione peroxidase activity, in Ovary (PMID 23470461)
- Potassium Dichromate results in decreased glutathione peroxidase activity, in Kidney (PMID 25245570)
- Potassium Dichromate results in decreased glutathione peroxidase activity, in Granulosa Cells, Cells, Cultured (PMID 23470461)
- Potassium Dichromate results in decreased glutathione peroxidase activity, in Theca Cells, Cells, Cultured (PMID 23470461)
- Potassium Dichromate results in decreased glutathione peroxidase activity, in Granulosa Cells, Cell Line, Transformed (PMID 23470461)
- [Potassium Dichromate results in increased abundance of chromium hexavalent ion] which results in decreased glutathione peroxidase activity (PMID 28988497)
- S-allylcysteine inhibits the reaction [[Potassium Dichromate results in increased abundance of chromium hexavalent ion] which results in decreased glutathione peroxidase activity] (PMID 28988497)
- Ascorbic Acid inhibits the reaction [Potassium Dichromate results in decreased glutathione transferase activity], in Granulosa Cells, Cells, Cultured (PMID 23470461)
- Ascorbic Acid inhibits the reaction [Potassium Dichromate results in decreased glutathione transferase activity], in Theca Cells, Cells, Cultured (PMID 23470461)
- Ascorbic Acid inhibits the reaction [Potassium Dichromate results in decreased glutathione transferase activity], in Granulosa Cells, Cell Line, Transformed (PMID 23470461)
- Carvedilol inhibits the reaction [Potassium Dichromate results in decreased glutathione transferase activity], in Kidney (PMID 25245570)
- Fenitrothion promotes the reaction [[Potassium Dichromate results in increased negative regulation of transferase activity] which results in decreased glutathione transferase activity], in Testis (PMID 30578656)
- Plant Extracts inhibits the reaction [Fenitrothion promotes the reaction [[Potassium Dichromate results in increased negative regulation of transferase activity] which results in decreased glutathione transferase activity]], in Testis (PMID 30578656)
- Plant Extracts inhibits the reaction [[Potassium Dichromate results in increased negative regulation of transferase activity] which results in decreased glutathione transferase activity], in Testis (PMID 30578656)
- Potassium Dichromate results in decreased glutathione transferase activity, in Kidney (PMID 25245570)
- Potassium Dichromate results in decreased glutathione transferase activity, in Granulosa Cells, Cells, Cultured (PMID 23470461)
- Potassium Dichromate results in decreased glutathione transferase activity, in Theca Cells, Cells, Cultured (PMID 23470461)
- Potassium Dichromate results in decreased glutathione transferase activity, in Granulosa Cells, Cell Line, Transformed (PMID 23470461)
- Potassium Dichromate results in increased glutathione transferase activity, in Plasma (PMID 23470461)
- Potassium Dichromate results in increased glutathione transferase activity, in Ovary (PMID 23470461)
- [Potassium Dichromate results in increased negative regulation of transferase activity] which results in decreased glutathione transferase activity, in Testis (PMID 30578656)
- Potassium Dichromate results in decreased homotypic cell-cell adhesion, in Fetus, Leydig Cells (PMID 30315952)
- Ascorbic Acid inhibits the reaction [Potassium Dichromate results in increased hydrogen peroxide biosynthetic process], in Plasma (PMID 23470461)
- Ascorbic Acid inhibits the reaction [Potassium Dichromate results in increased hydrogen peroxide biosynthetic process], in Ovary (PMID 23470461)
- Ascorbic Acid inhibits the reaction [Potassium Dichromate results in increased hydrogen peroxide biosynthetic process], in Granulosa Cells, Cells, Cultured (PMID 23470461)
- Ascorbic Acid inhibits the reaction [Potassium Dichromate results in increased hydrogen peroxide biosynthetic process], in Granulosa Cells, Cell Line, Transformed (PMID 23470461)
- Ascorbic Acid inhibits the reaction [Potassium Dichromate results in increased hydrogen peroxide biosynthetic process], in Theca Cells, Cells, Cultured (PMID 23470461)
- Potassium Dichromate results in increased hydrogen peroxide biosynthetic process, in Plasma (PMID 23470461)
- Potassium Dichromate results in increased hydrogen peroxide biosynthetic process, in Ovary (PMID 23470461)
- Potassium Dichromate results in increased hydrogen peroxide biosynthetic process, in Granulosa Cells, Cells, Cultured (PMID 23470461)
- Potassium Dichromate results in increased hydrogen peroxide biosynthetic process, in Theca Cells, Cells, Cultured (PMID 23470461)
- Potassium Dichromate results in increased hydrogen peroxide biosynthetic process, in Granulosa Cells, Cell Line, Transformed (PMID 23470461)
- Curcumin inhibits the reaction [[Potassium Dichromate affects hydrogen peroxide metabolic process] which results in increased abundance of Hydrogen Peroxide], in Kidney Cortex, Mitochondria (PMID 32980475)
- Potassium Dichromate affects hydrogen peroxide metabolic process, in Kidney Cortex, Mitochondria (PMID 32980475)
- [Potassium Dichromate affects hydrogen peroxide metabolic process] which results in increased abundance of Hydrogen Peroxide, in Kidney Cortex, Mitochondria (PMID 32980475)
- Potassium Dichromate results in decreased iron ion homeostasis, in Testis (PMID 36416502)
- [Potassium Dichromate results in decreased iron ion homeostasis] which results in increased abundance of Iron, in Testis (PMID 36416502)
- [Potassium Dichromate results in increased abundance of chromium hexavalent ion] which results in increased lactate dehydrogenase activity, in Serum (PMID 28988497)
- S-allylcysteine inhibits the reaction [[Potassium Dichromate results in increased abundance of chromium hexavalent ion] which results in increased lactate dehydrogenase activity], in Serum (PMID 28988497)
- Ascorbic Acid inhibits the reaction [Potassium Dichromate results in decreased L-ascorbic acid biosynthetic process], in Plasma (PMID 23470461)
- Ascorbic Acid inhibits the reaction [Potassium Dichromate results in decreased L-ascorbic acid biosynthetic process], in Ovary (PMID 23470461)
- Ascorbic Acid inhibits the reaction [Potassium Dichromate results in decreased L-ascorbic acid biosynthetic process], in Granulosa Cells, Cells, Cultured (PMID 23470461)
- Ascorbic Acid inhibits the reaction [Potassium Dichromate results in decreased L-ascorbic acid biosynthetic process], in Theca Cells, Cells, Cultured (PMID 23470461)
- Ascorbic Acid inhibits the reaction [Potassium Dichromate results in decreased L-ascorbic acid biosynthetic process], in Granulosa Cells, Cell Line, Transformed (PMID 23470461)
- Potassium Dichromate results in decreased L-ascorbic acid biosynthetic process, in Plasma (PMID 23470461)
- Potassium Dichromate results in decreased L-ascorbic acid biosynthetic process, in Ovary (PMID 23470461)
- Potassium Dichromate results in decreased L-ascorbic acid biosynthetic process, in Granulosa Cells, Cells, Cultured (PMID 23470461)
- Potassium Dichromate results in decreased L-ascorbic acid biosynthetic process, in Granulosa Cells, Cell Line, Transformed (PMID 23470461)
- Potassium Dichromate results in decreased L-ascorbic acid biosynthetic process, in Theca Cells, Cells, Cultured (PMID 23470461)
- [Potassium Dichromate results in increased abundance of chromium hexavalent ion] which results in increased L-aspartate:2-oxoglutarate aminotransferase activity, in Serum (PMID 28988497, 30974164)
- S-allylcysteine inhibits the reaction [[Potassium Dichromate results in increased abundance of chromium hexavalent ion] which results in increased L-aspartate:2-oxoglutarate aminotransferase activity], in Serum (PMID 28988497)
- [Potassium Dichromate results in increased abundance of chromium hexavalent ion] which results in increased leukocyte migration involved in inflammatory response, in Liver (PMID 30974164)
- Ascorbic Acid inhibits the reaction [Potassium Dichromate results in increased lipid catabolic process], in Plasma (PMID 23470461)
- Ascorbic Acid inhibits the reaction [Potassium Dichromate results in increased lipid catabolic process], in Ovary (PMID 23470461)
- Ascorbic Acid inhibits the reaction [Potassium Dichromate results in increased lipid catabolic process], in Granulosa Cells, Cells, Cultured (PMID 23470461)
- Ascorbic Acid inhibits the reaction [Potassium Dichromate results in increased lipid catabolic process], in Theca Cells, Cells, Cultured (PMID 23470461)
- Ascorbic Acid inhibits the reaction [Potassium Dichromate results in increased lipid catabolic process], in Granulosa Cells, Cell Line, Transformed (PMID 23470461)
- [Potassium Dichromate results in increased abundance of chromium hexavalent ion] which affects lipid catabolic process, in Cerebellum (PMID 28988497)
- [[Potassium Dichromate results in increased abundance of chromium hexavalent ion] which affects lipid catabolic process] which results in increased abundance of Malondialdehyde, in Cerebellum (PMID 28988497)
- Potassium Dichromate results in increased lipid catabolic process, in Plasma (PMID 23470461)
- Potassium Dichromate results in increased lipid catabolic process, in Ovary (PMID 23470461)
- Potassium Dichromate results in increased lipid catabolic process, in Granulosa Cells, Cells, Cultured (PMID 23470461)
- Potassium Dichromate results in increased lipid catabolic process, in Theca Cells, Cells, Cultured (PMID 23470461)
- Potassium Dichromate results in increased lipid catabolic process, in Granulosa Cells, Cell Line, Transformed (PMID 23470461)
- S-allylcysteine inhibits the reaction [[[Potassium Dichromate results in increased abundance of chromium hexavalent ion] which affects lipid catabolic process] which results in increased abundance of Malondialdehyde], in Cerebellum (PMID 28988497)
- [Fenitrothion co-treated with Potassium Dichromate] results in increased lipid oxidation, in Testis (PMID 30578656)
- [[Fenitrothion co-treated with Potassium Dichromate] results in increased lipid oxidation] which results in increased abundance of Thiobarbituric Acid Reactive Substances, in Testis (PMID 30578656)
- N-(oxo-5,6-dihydrophenanthridin-2-yl)-N,N-dimethylacetamide hydrochloride inhibits the reaction [Potassium Dichromate results in increased lipid oxidation], in Kidney (PMID 18331393)
- N-(oxo-5,6-dihydrophenanthridin-2-yl)-N,N-dimethylacetamide hydrochloride inhibits the reaction [[Potassium Dichromate results in increased lipid oxidation] which results in increased abundance of 4-hydroxy-2-nonenal], in Kidney (PMID 18331393)
